Pathway figure: The integrated map of the sucrose synthesis process presented on the VANTED platform
Paper: Starch biosynthesis in cassava: a genome-based pathway reconstruction and its exploitation in data integration. Treenut Saithong, et al. BMC Syst Biol. 2013;7:75-75. PMC3847483, F8

Caption: The integrated map of the sucrose synthesis process presented on the VANTED platform. The microarray data measuring gene expression in fibrous, developmental and mature roots of cassava were integrated into the reconstructed pathway. The height of the bar graph indicates the level of gene expression, while the colors denote the types of roots: black - fibrous root, dark grey - developmental root, and light grey - mature root.
